The Leucine (L)-Lysine (K) Synthetic Peptide Channel-forming (LK-SPC) Family (TC 1.D.100)

Transporter Classification Database family. Class 1: Channels/Pores; subclass 1.D: Non-Ribosomally Synthesized Channels.

The Leucine (L)-Lysine (K) Synthetic Peptide Channel-forming (LK-SPC) Family Several peptides containing only Leucine and lysine, organized so that the Ks all appear on one side of an α-helix, have been synthesized and examined for their nanopore properties. The four peptides studied all formed transmembrane pores and conducted ions (Sekiya et al. 2018): L4K3: (H)-LKKLLKL-NH2 L8K6: (H)-LKKLLKLLKKLLKL-NH2 L12K9: (H)-LKKLLKLLKKLLKLLKKLLKL-NH2 L16K12: (H)-LKKLLKLLKKLLKLLKKLLKLLKKLLKL-NH2